idelalisib
Mus musculus, Comparative Toxicogenomics Database, MeSH C552946

Idelalisib results in increased expression of mRNA:
- Pik3ca, Pik3cb, Pik3cd (PMID 31522336)

Idelalisib results in decreased phosphorylation of protein:
- Akt1 (PMID 31445927)

Idelalisib results in increased expression of protein:
- Gpt (PMID 31445927)

Idelalisib affects the susceptibility to protein:
- Fas (PMID 31445927)

Idelalisib affects the expression of protein:
- Gpt (PMID 31501888)

Idelalisib affects the expression of mRNA:
- Mir122 (PMID 31501888)

Idelalisib results in decreased expression of mRNA:
- Pik3cg (PMID 31522336)

Interactions in context:
- FAS protein affects the reaction [idelalisib results in increased expression of ALT protein] (PMID 31445927)
- [Galactosamine co-treated with Lipopolysaccharides] promotes the reaction [idelalisib results in increased expression of ALT protein] (PMID 31445927)
- idelalisib inhibits the reaction [Lipopolysaccharides results in increased expression of HIF1A protein] (PMID 34978009)
- idelalisib inhibits the reaction [Lipopolysaccharides results in increased expression of MMP9 mRNA] (PMID 34978009)
- idelalisib inhibits the reaction [Lipopolysaccharides results in increased phosphorylation of MTOR protein] (PMID 34978009)
- idelalisib promotes the reaction [Lipopolysaccharides results in increased expression of MTOR mRNA] (PMID 34978009)
- idelalisib inhibits the reaction [TGFB1 protein results in increased expression of PIK3CA mRNA] (PMID 31522336)
- idelalisib inhibits the reaction [TGFB1 protein results in increased expression of PIK3CB mRNA] (PMID 31522336)
- idelalisib inhibits the reaction [TGFB1 protein results in decreased expression of PIK3CD mRNA] (PMID 31522336)
- idelalisib promotes the reaction [Lipopolysaccharides results in increased expression of VEGFA mRNA] (PMID 34978009)

Effects on cell and tissue processes:
- idelalisib affects the reaction [TNF protein affects apoptotic process], in Liver, Hepatocytes (PMID 31445927)
- [idelalisib affects the susceptibility to FAS protein] which affects apoptotic process, in Hepatocytes, Cells, Cultured (PMID 31445927)
- idelalisib promotes the reaction [[Galactosamine co-treated with Lipopolysaccharides] results in increased apoptotic process], in Liver (PMID 31445927)
- idelalisib promotes the reaction [TNF protein results in increased apoptotic process], in Hepatocytes, Cells, Cultured (PMID 31445927)
- idelalisib affects bile acid metabolic process, in Plasma (PMID 31501888)
- idelalisib inhibits the reaction [TGFB1 protein results in increased cell population proliferation], in Telocytes, Cell Line, Transformed (PMID 31522336)
- idelalisib results in decreased cell population proliferation, in Telocytes, Cell Line, Transformed (PMID 31522336)
- idelalisib affects the reaction [TNF protein affects cysteine-type endopeptidase activity], in Liver (PMID 31445927)
- idelalisib promotes the reaction [[Galactosamine co-treated with Lipopolysaccharides] results in increased cysteine-type endopeptidase activity], in Liver (PMID 31445927)
- idelalisib inhibits the reaction [[TGFB1 protein affects mitotic cell cycle process] which results in decreased mitotic G2 phase], in Telocytes, Cell Line, Transformed (PMID 31522336)
- idelalisib inhibits the reaction [[TGFB1 protein affects mitotic cell cycle process] which results in increased mitotic S phase], in Telocytes, Cell Line, Transformed (PMID 31522336)
- idelalisib inhibits the reaction [Lipopolysaccharides results in increased positive regulation of cell death], in Lung, Telocytes, Cell Line, Transformed (PMID 34978009)
- idelalisib inhibits the reaction [Lipopolysaccharides results in increased positive regulation of cell population proliferation], in Lung, Telocytes, Cell Line, Transformed (PMID 34978009)
